Ortholog: Epseptimavirus nicotinamide-nucleotide adenylyltransferase
KEGG ortholog K27908
